Curated chemical-gene interactions, Comparative Toxicogenomics Database
Organism: Rattus norvegicus

The compound results in increased expression of protein:
- Mbp (PMID 30075103)

The compound results in decreased activity of protein:
- Mgll (PMID 21507991)

Interactions in context:
- the compound inhibits the reaction [MGLL protein results in increased hydrolysis of glyceryl 2-arachidonate] (PMID 21507991)

Effects on cell and tissue processes:
- the compound promotes the reaction [TRH protein results in increased monoatomic ion channel activity], in Paraventricular Hypothalamic Nucleus, Neurons (PMID 26470810)

Compound: JZL 184 (MeSH C534333)
